Plpp1 (MGI:MGI:108412)
GO-CAM causal activity model. Organism: Mus musculus.

Annotated activities:
- Plpp1 acts causally upstream of or within diacylglycerol biosynthetic process [PMID 10425403]
- Plpp1 acts causally upstream of or within sphingosine metabolic process [PMID 10425403]
- Plpp1 acts causally upstream of or within signal transduction [PMID 8702556]
- Plpp1 acts causally upstream of or within ceramide metabolic process [PMID 10425403]
- Plpp1 has phosphatidate phosphatase activity [PMID 8702556]
Other statements:
- Plpp1 (located in plasma membrane) [PMID 10425403]
- Plpp1 (located in plasma membrane) [PMID 9733709]